Relations of Homo sapiens HDAC9 in Comparative Toxicogenomics Database, through Pathway Commons
Pathway Commons computed the links between genes from records about chemicals. Many just mean that two genes share a chemical or a treatment in the cited papers.

HDAC9 changes the state of NFKBIA [PMID 36322813]; RELA [PMID 36322813].
HDAC9 controls expression of BAX [PMID 36322813]; BCL2 [PMID 36322813]; IL6 [PMID 36322813]; TNF [PMID 36322813].
HDAC9 has its expression controlled by AGT; NOG [PMID 27188386]; TGFB1 [PMID 30165855].
HDAC9 is affected by (-)-demecolcine [PMID 23649840]; 17beta-estradiol [PMID 30165855, 32030086]; 4,4'-sulfonyldiphenol [PMID 31601247]; 5-fluorouracil [PMID 24737281]; CGP 52608 [PMID 28238834]; FR900359 [PMID 37730182]; N(alpha)-methyl-L-tryptophan [PMID 31054353]; Resveratrol [PMID 30481203]; Vincristine [PMID 23649840]; aflatoxin B1 [PMID 27153756, 30157460]; all-trans-retinoic acid [PMID 21934132]; aristolochic acid A [PMID 33212167]; astragaloside IV [PMID 36322813]; benzo[a]pyrene [PMID 27901495, 30157460, 32234424]; benzo[e]pyrene [PMID 30157460]; berberine [PMID 27311644]; bisphenol A [PMID 22576693, 25181051, 31601247, 32030086]; bisphenol F [PMID 31601247]; cadmium atom [PMID 35301059]; cisplatin [PMID 27392435]; diallyl trisulfide [PMID 34995734]; dorsomorphin [PMID 27188386]; doxorubicin [PMID 29803840]; entinostat [PMID 26272509, 27188386]; ethyl methanesulfonate [PMID 23649840].
HDAC9 is affected by fulvestrant [PMID 31601247]; fumaraldehyde [PMID 35750087]; gemcitabine [PMID 17039268]; hydroquinone [PMID 31256213]; indometacin [PMID 24737281]; iron dichloride [PMID 35984750]; methapyrilene [PMID 30157460]; methyl methanesulfonate [PMID 23649840]; methylarsonous acid [PMID 23487506, 23891734]; methylmercury chloride [PMID 28001369]; oxybenzone [PMID 36581016]; panobinostat [PMID 30481203]; paracetamol [PMID 29067470]; picoxystrobin [PMID 33512557]; pirfenidone [PMID 30481203]; silicon dioxide [PMID 22300531, 25351596]; sodium arsenite [PMID 16966095, 29216394, 32844245]; succimer [PMID 26378955]; sulforaphane [PMID 26833863]; sunitinib [PMID 31533062]; titanium dioxide [PMID 33064449]; trichostatin A [PMID 22723015, 24935251, 26272509, 27188386]; triclosan [PMID 30510588]; valproic acid [PMID 23179753, 24383497, 26272509, 27188386, 29501571]; valsartan [PMID 19225232].
HDAC9 is affected by vorinostat [PMID 23891734, 27188386]; zoledronic acid [PMID 24714768].
HDAC9 is in a complex with RORA.